Reaction class: C1c-C5a:*-*:C1b+C1b+O1a-C1b+C1b+O5a
KEGG reaction class RC00029 (atom-type changes at the reaction centre, the different atoms and the matched atoms)

Substrate-product pairs
* 3-Oxostearoyl-CoA / 3-Hydroxyoctadecanoyl-CoA
* Very-long-chain 3-oxoacyl-CoA / Very-long-chain (3R)-3-hydroxyacyl-CoA
* sn-Glycerol 3-phosphate / Glycerone phosphate
* Ultra-long-chain di-unsaturated 3-oxo-fatty acyl-[acyl-carrier protein] / Ultra-long-chain di-unsaturated (3R)-3-hydroxyacyl-[acyl-carrier protein]
* 18-Carbamoyl-3,5,7,9,11,13,15,17-octaoxooctadecanoyl-[acp] / C-9 Reduced nonaketamide
* (R)-2,3-Dihydroxypropane-1-sulfonate / 2-Oxo-3-hydroxypropane-1-sulfonate
* Glycerol / Glycerone
* (2S)-2,3-Dihydroxypropane-1-sulfonate / 2-Oxo-3-hydroxypropane-1-sulfonate
* Ultra-long-chain mono-unsaturated 3-oxo-fatty acyl-[acyl-carrier protein] / Ultra-long-chain mono-unsaturated (3R)-3-hydroxyacyl-[acyl-carrier protein]
* 3-Oxododecanoyl-[acp] / (3R)-3-Hydroxydodecanoyl-[acyl-carrier protein]
* Ethyl 3-oxohexanoate / Ethyl (S)-3-hydroxyhexanoate
* 3-Dehydrocarnitine / (S)-Carnitine
* 3-Hydroxy-OPC6-CoA / 3-Oxo-OPC6-CoA
* (3R,6Z,9Z,12Z,15Z,18Z,21Z)-3-Hydroxytetracosahexaenoyl-CoA / (6Z,9Z,12Z,15Z,18Z,21Z)-3-Oxotetracosahexaenoyl-CoA
* (S)-3-Hydroxydodecanoyl-CoA / 3-Oxododecanoyl-CoA
* 3-Hydroxy-OPC4-CoA / 3-Oxo-OPC4-CoA
* 3-Ketoglutaryl-[acp] methyl ester / 3-Hydroxyglutaryl-[acp] methyl ester
* Carnitine / 3-Dehydrocarnitine
* (3R)-3-Hydroxytetradecanoyl-[acyl-carrier protein] / 3-Oxotetradecanoyl-[acp]
* (3R)-3-Hydroxydecanoyl-[acyl-carrier protein] / 3-Oxodecanoyl-[acp]
* 3-Hydroxy-OPC8-CoA / 3-Oxo-OPC8-CoA
* (3R)-3-Hydroxypalmitoyl-[acyl-carrier protein] / 3-Oxohexadecanoyl-[acp]
* Ethyl 3-oxohexanoate / Ethyl (R)-3-hydroxyhexanoate
* (3R)-3-Hydroxyoctanoyl-[acyl-carrier protein] / 3-Oxooctanoyl-[acp]
* 3-Oxohexanoyl-[acp] / (3R)-3-Hydroxyhexanoyl-[acyl-carrier protein]
* O-Alkylglycerone phosphate / 1-Alkyl-sn-glycero-3-phosphate
* Very-long-chain 3-oxoacyl-[acyl-carrier protein] / Very-long-chain (3R)-3-hydroxyacyl-[acyl-carrier protein]
* (S)-Hydroxyhexanoyl-CoA / 3-Oxohexanoyl-CoA
* (S)-Hydroxydecanoyl-CoA / 3-Oxodecanoyl-CoA
* 3-Hydroxypimeloyl-CoA / 3-Oxopimeloyl-CoA
* (3R,6Z,9Z,12Z,15Z,18Z)-3-Hydroxytetracosapentaenoyl-CoA / (6Z,9Z,12Z,15Z,18Z)-3-Oxotetracosapentaenoyl-CoA
* Glycerone phosphate / sn-Glycerol 1-phosphate
* (S)-3-Hydroxyoctanoyl-CoA / 3-Oxooctanoyl-CoA
* Palmitoylglycerone phosphate / 1-Palmitoylglycerol 3-phosphate
* 3-Oxostearoyl-[acp] / (3R)-3-Hydroxyoctadecanoyl-[acyl-carrier protein]
* 1-Acyl-sn-glycerol 3-phosphate / Acylglycerone phosphate
* 2-Dehydro-3-deoxy-D-xylonate / 5-Hydroxy-2,4-dioxopentanoate
* (S)-3-Hydroxytetradecanoyl-CoA / 3-Oxotetradecanoyl-CoA
* (S)-3-Hydroxyhexadecanoyl-CoA / 3-Oxopalmitoyl-CoA
* 3-Oxoadipyl-CoA / (3S)-3-Hydroxyadipyl-CoA
* 3-Ketopimeloyl-[acp] methyl ester / 3-Hydroxypimeloyl-[acp] methyl ester

Reactions
* 3-Oxostearoyl-CoA + NADPH + H+ <=> 3-Hydroxyoctadecanoyl-CoA + NADP+ (R07759)
* Very-long-chain (3R)-3-hydroxyacyl-CoA + NADP+ <=> Very-long-chain 3-oxoacyl-CoA + NADPH + H+ (R10826)
* sn-Glycerol 3-phosphate + NAD+ <=> Glycerone phosphate + NADH + H+ (R00842)
* sn-Glycerol 3-phosphate + FAD <=> Glycerone phosphate + FADH2 (R00848)
* Ultra-long-chain di-unsaturated (3R)-3-hydroxyacyl-[acyl-carrier protein] + NADP+ <=> Ultra-long-chain di-unsaturated 3-oxo-fatty acyl-[acyl-carrier protein] + NADPH + H+ (R13271)
* 18-Carbamoyl-3,5,7,9,11,13,15,17-octaoxooctadecanoyl-[acp] + NADPH + H+ <=> C-9 Reduced nonaketamide + NADP+ (R06642)
* 2-Oxo-3-hydroxypropane-1-sulfonate + NADH + H+ <=> (R)-2,3-Dihydroxypropane-1-sulfonate + NAD+ (R13575)
* Glycerol + NAD+ <=> Glycerone + NADH + H+ (R01034)
* Glycerol + NADP+ <=> Glycerone + NADPH + H+ (R01039)
* (2S)-2,3-Dihydroxypropane-1-sulfonate + NADP+ <=> 2-Oxo-3-hydroxypropane-1-sulfonate + NADPH + H+ (R13574)
* Ultra-long-chain mono-unsaturated (3R)-3-hydroxyacyl-[acyl-carrier protein] + NADP+ <=> Ultra-long-chain mono-unsaturated 3-oxo-fatty acyl-[acyl-carrier protein] + NADPH + H+ (R13267)
* sn-Glycerol 3-phosphate + NADP+ <=> Glycerone phosphate + NADPH + H+ (R00844)
* sn-Glycerol 3-phosphate + Oxygen <=> Glycerone phosphate + Hydrogen peroxide (R00846)
* (3R)-3-Hydroxydodecanoyl-[acyl-carrier protein] + NADP+ <=> 3-Oxododecanoyl-[acp] + NADPH + H+ (R04964)
* Ethyl (S)-3-hydroxyhexanoate + NADP+ <=> Ethyl 3-oxohexanoate + NADPH + H+ (R04106)
* (S)-Carnitine + NAD+ <=> 3-Dehydrocarnitine + NADH + H+ (R01921)
* 3-Hydroxy-OPC6-CoA + NAD+ <=> 3-Oxo-OPC6-CoA + NADH + H+ (R07894)
* (3R,6Z,9Z,12Z,15Z,18Z,21Z)-3-Hydroxytetracosahexaenoyl-CoA + NAD+ <=> (6Z,9Z,12Z,15Z,18Z,21Z)-3-Oxotetracosahexaenoyl-CoA + NADH + H+ (R07936)
* sn-Glycerol 3-phosphate + Ubiquinone <=> Glycerone phosphate + Ubiquinol (R08657)
* (S)-3-Hydroxydodecanoyl-CoA + NAD+ <=> 3-Oxododecanoyl-CoA + NADH + H+ (R04741)
* 3-Hydroxy-OPC4-CoA + NAD+ <=> 3-Oxo-OPC4-CoA + NADH + H+ (R07898)
* 3-Ketoglutaryl-[acp] methyl ester + NADPH + H+ <=> 3-Hydroxyglutaryl-[acp] methyl ester + NADP+ (R10116)
* Carnitine + NAD+ <=> 3-Dehydrocarnitine + NADH + H+ (R02395)
* (3R)-3-Hydroxytetradecanoyl-[acyl-carrier protein] + NADP+ <=> 3-Oxotetradecanoyl-[acp] + NADPH + H+ (R04566)
* (3R)-3-Hydroxydecanoyl-[acyl-carrier protein] + NADP+ <=> 3-Oxodecanoyl-[acp] + NADPH (R04534)
* 3-Hydroxy-OPC8-CoA + NAD+ <=> 3-Oxo-OPC8-CoA + NADH + H+ (R07890)
* Glycerol + Acceptor <=> Glycerone + Reduced acceptor (R01045)
* (3R)-3-Hydroxypalmitoyl-[acyl-carrier protein] + NADP+ <=> 3-Oxohexadecanoyl-[acp] + NADPH + H+ (R04543)
* Ethyl (R)-3-hydroxyhexanoate + NADP+ <=> Ethyl 3-oxohexanoate + NADPH + H+ (R04105)
* (3R)-3-Hydroxyoctanoyl-[acyl-carrier protein] + NADP+ <=> 3-Oxooctanoyl-[acp] + NADPH + H+ (R04536)
* (3R)-3-Hydroxyhexanoyl-[acyl-carrier protein] + NADP+ <=> 3-Oxohexanoyl-[acp] + NADPH + H+ (R04953)
* sn-Glycerol 3-phosphate + Quinone <=> Glycerone phosphate + Hydroquinone (R00849)
* 1-Alkyl-sn-glycero-3-phosphate + NADP+ <=> O-Alkylglycerone phosphate + NADPH + H+ (R04360)
* Very-long-chain (3R)-3-hydroxyacyl-[acyl-carrier protein] + NADP+ <=> Very-long-chain 3-oxoacyl-[acyl-carrier protein] + NADPH + H+ (R13263)
* (S)-Hydroxyhexanoyl-CoA + NAD+ <=> 3-Oxohexanoyl-CoA + NADH + H+ (R04748)
* (S)-Hydroxydecanoyl-CoA + NAD+ <=> 3-Oxodecanoyl-CoA + NADH + H+ (R04743)
* 3-Hydroxypimeloyl-CoA + NAD+ <=> 3-Oxopimeloyl-CoA + NADH + H+ (R05305)
* (3R,6Z,9Z,12Z,15Z,18Z)-3-Hydroxytetracosapentaenoyl-CoA + NAD+ <=> (6Z,9Z,12Z,15Z,18Z)-3-Oxotetracosapentaenoyl-CoA + NADH + H+ (R07952)
* sn-Glycerol 1-phosphate + NADP+ <=> Glycerone phosphate + NADPH + H+ (R05680)
* (S)-3-Hydroxyoctanoyl-CoA + NAD+ <=> 3-Oxooctanoyl-CoA + NADH + H+ (R04745)
* 1-Palmitoylglycerol 3-phosphate + NADP+ <=> Palmitoylglycerone phosphate + NADPH + H+ (R03357)
* sn-Glycerol 1-phosphate + NAD+ <=> Glycerone phosphate + NADH + H+ (R05679)
* 3-Oxostearoyl-[acp] + NADPH + H+ <=> (3R)-3-Hydroxyoctadecanoyl-[acyl-carrier protein] + NADP+ (R07763)
* 1-Acyl-sn-glycerol 3-phosphate + NADP+ <=> Acylglycerone phosphate + NADPH + H+ (R02756)
* 2-Dehydro-3-deoxy-D-xylonate + NAD+ <=> 5-Hydroxy-2,4-dioxopentanoate + NADH (R04375)
* (S)-3-Hydroxytetradecanoyl-CoA + NAD+ <=> 3-Oxotetradecanoyl-CoA + NADH (R04739)
* (S)-3-Hydroxyhexadecanoyl-CoA + NAD+ <=> 3-Oxopalmitoyl-CoA + NADH + H+ (R04737)
* (3S)-3-Hydroxyadipyl-CoA + NAD+ <=> 3-Oxoadipyl-CoA + NADH + H+ (R06941)
* 3-Ketopimeloyl-[acp] methyl ester + NADPH + H+ <=> 3-Hydroxypimeloyl-[acp] methyl ester + NADP+ (R10120)

Pathways
* Fatty acid biosynthesis (rn00061)
* Fatty acid elongation (rn00062)
* Fatty acid degradation (rn00071)
* Mycolic acid biosynthesis (rn00074)
* Tetracycline biosynthesis (rn00253)
* Phenylalanine metabolism (rn00360)
* Benzoate degradation (rn00362)
* Glycerolipid metabolism (rn00561)
* Glycerophospholipid metabolism (rn00564)
* Ether lipid metabolism (rn00565)
* Biotin metabolism (rn00780)
* Caprolactam degradation (rn00930)
* Biosynthesis of type II polyketide backbone (rn01056)
* Metabolic pathways (rn01100)
* Biosynthesis of secondary metabolites (rn01110)
* Microbial metabolism in diverse environments (rn01120)
* Fatty acid metabolism (rn01212)
* Biosynthesis of cofactors (rn01240)

Orthologs
* glycerol dehydrogenase [EC:1.1.1.6] (K00005)
* glycerol-3-phosphate dehydrogenase (NAD+) [EC:1.1.1.8] (K00006)
* 3-hydroxyacyl-CoA dehydrogenase [EC:1.1.1.35] (K00022)
* glycerol-3-phosphate dehydrogenase (NAD(P)+) [EC:1.1.1.94] (K00057)
* 3-oxoacyl-[acyl-carrier protein] reductase [EC:1.1.1.100] (K00059)
* 3-hydroxybutyryl-CoA dehydrogenase [EC:1.1.1.157] (K00074)
* glycerol-1-phosphate dehydrogenase [NAD(P)+] [EC:1.1.1.261] (K00096)
* alpha-glycerophosphate oxidase [EC:1.1.3.21] (K00105)
* glycerol-3-phosphate dehydrogenase [EC:1.1.5.3] (K00111)
* glycerol-3-phosphate dehydrogenase subunit B [EC:1.1.5.3] (K00112)
* glycerol-3-phosphate dehydrogenase subunit C (K00113)
* fatty acid synthase, animal type [EC:2.3.1.85] (K00665)
* fatty acid synthase subunit alpha, fungi type [EC:2.3.1.86] (K00667)
* 3-hydroxyacyl-CoA dehydrogenase / enoyl-CoA hydratase / 3-hydroxybutyryl-CoA epimerase [EC:1.1.1.35 4.2.1.17 5.1.2.3] (K01782)
* 3-hydroxyacyl-CoA dehydrogenase / enoyl-CoA hydratase / 3-hydroxybutyryl-CoA epimerase / enoyl-CoA isomerase [EC:1.1.1.35 4.2.1.17 5.1.2.3 5.3.3.8] (K01825)
* 1-acylglycerone phosphate reductase [EC:1.1.1.101] (K06123)
* enoyl-CoA hydratase / 3-hydroxyacyl-CoA dehydrogenase / 3,2-trans-enoyl-CoA isomerase [EC:4.2.1.17 1.1.1.35 5.3.3.8] (K07514)
* enoyl-CoA hydratase / long-chain 3-hydroxyacyl-CoA dehydrogenase [EC:4.2.1.17 1.1.1.211] (K07515)
* 3-hydroxyacyl-CoA dehydrogenase [EC:1.1.1.35] (K07516)
* 17beta-estradiol 17-dehydrogenase / very-long-chain 3-oxoacyl-CoA reductase [EC:1.1.1.62 1.1.1.330] (K10251)
* enoyl-CoA hydratase/3-hydroxyacyl-CoA dehydrogenase [EC:4.2.1.17 1.1.1.35 1.1.1.211] (K10527)
* fatty acid synthase, bacteria type [EC:2.3.1.-] (K11533)
* carbonyl reductase 4 / 3-oxoacyl-[acyl-carrier protein] reductase beta subunit [EC:1.1.1.-] (K11539)
* meromycolic acid 3-oxoacyl-[acyl-carrier protein] reductase [EC:1.1.1.-] (K11610)
* (3R)-3-hydroxyacyl-CoA dehydrogenase / 3a,7a,12a-trihydroxy-5b-cholest-24-enoyl-CoA hydratase / enoyl-CoA hydratase 2 [EC:1.1.1.- 4.2.1.107 4.2.1.119] (K12405)
* ketoreductase [EC:1.1.1.-] (K12420)
* glycerol 2-dehydrogenase (NADP+) [EC:1.1.1.156] (K18097)
* glycerol dehydrogenase [EC:1.1.1.6] (K22251)
* glycerol-3-phosphate oxidase [EC:1.1.3.21] (K28477)
* (S)-2,3-Dihydroxypropane-1-sulfonate 2-dehydrogenase [EC:1.1.1.-] (K28642)
* (R)-2,3-Dihydroxypropane-1-sulfonate 2-dehydrogenase [EC:1.1.1.-] (K28643)
